Cell death pathways by Rickettsia spp
Obligate intracellular bacteria and host cell death pathways—the matter of life and death. Manuela Szperlinski, et al. Cell Tissue Res. 2025 Nov 8;402(3). PMC12727909, F7

Modulation of cell death pathways by Rickettsia spp. Several effector proteins of Rickettsia spp. are translocated via the T4SS into the host cell and are involved in the manipulation of apoptotic signaling (RapL and RARP2) and the inhibition of bacterial degradation (bacterial methylases). Other pathways, which Rickettsia spp. interfere with, include NF-κB and caspase-11 signaling, as well as ROS reduction. Importantly, ER damage is also induced during the infection, highlighting a pro-apoptotic aspect of the infection

Automatic matches of the figure's words to Homo sapiens gene names (unchecked): IFNB1, TG, NFKB1, RELA, RELB, REL, NFKB2, RASSF5, CHUK, IKBKB, IKBKG, IKBKE, TBK1, IL1A, HM13
